Organism: Homo sapiens
Source: UniProt tissue, tissue

Members (6):
CLCA2, CRNN, DEFB103B, DEFB4A, EZH2, FANCD2

Category: Larynx